Chlorpyrifos
Rhipicephalus microplus, Comparative Toxicogenomics Database, MeSH D004390

Effects on cell and tissue processes:
- [cypermethrin co-treated with Chlorpyrifos] results in decreased reproduction, in Genitalia (PMID 31743471)
